Ortholog: iron-siderophore transport system ATP-binding protein
KEGG ortholog K25285
Symbol: yclP, ceuD
EC: 7.2.2.-

[Functional classification]
- KEGG Orthology (KO) > Brite Hierarchies > Protein families: signaling and cellular processes > Transporters
- Transporters > ABC transporters, prokaryotic type > Metallic cation, iron-siderophore and vitamin B12 transporters > Iron-siderophore transporter

[Genes in model organisms]
- Bacillus subtilis subsp. subtilis 168: yclP

[Cross-references]
- COG: COG4604
- TC: 3.A.1.14

[References]
- Zawadzka AM et al. Characterization of a Bacillus subtilis transporter for petrobactin, an anthrax stealth siderophore. Proc Natl Acad Sci U S A 106:21854-9 (2009) doi:10.1073/pnas.0904793106
